Organism: Xanthomonadales
Source: RegPrecise 3
Regulator type: Transcription factor
Genomes: Xanthomonas campestris pv. campestris str. ATCC 33913 (2 genes); Stenotrophomonas maltophilia K279a (9 genes); Xanthomonas axonopodis pv. citri str. 306 (6 genes)
Most common sites: ATAATTACGATGTAATTAC, GTAATTACTTCGACATTAC, GTAATTATGTCGTAATTAC, GTAATTACTTTGACATTAC

Regulated gene orthologs, most conserved first:
- mdcA (Malonate decarboxylase alpha subunit): 3 of 3 genomes (XCC3609, Smlt1232, XAC0560)
- mdcC (Malonate decarboxylase delta subunit): 3 of 3 genomes (XCC3610, Smlt1231, XAC0561)
- mdcD (Malonate decarboxylase beta subunit): 2 of 3 genomes (Smlt1230, XAC0562)
- mdcE (malonate decarboxylase subunit, involved in the stability of the enzyme complex): 2 of 3 genomes (Smlt1229, XAC0563)
- mdcG (malonate decarboxylase subunit, Holo-ACP synthase): 2 of 3 genomes (Smlt1228, XAC0564)
- mdcB (Triphosphoribosyl-dephospho-CoA synthetase (EC 2.7.8.25)): 2 of 3 genomes (Smlt1227, XAC0565)
- mdcH (Malonyl CoA acyl carrier protein transacylase (EC 2.3.1.39)): 1 of 3 genomes (Smlt1226)
- matC (malonate transporter): 1 of 3 genomes (Smlt1225)
- mlnR (Transcriptional regulator of malonate metabolism, GntR family): 1 of 3 genomes (Smlt1224)

Regulog: MlnR - Xanthomonadales
Biological process: Malonate metabolism
Regulator family: GntR/Others
